Drug: Fosmetpantotenate (USAN/INN)
KEGG drug D10934

## Properties
  Formula: C20H31N2O9P
  Exact mass: 474.1767
  Mol weight: 474.44

## Efficacy
  Supplement (phosphopantothenate)

## Comment
  Orphan drug

## Cross-references
  CAS: 1858268-66-2
  PubChem: 342581791
  ChEBI: 232816
